1,1-dioxo-2-[4-[4-(2-pyrimidinyl)-1-piperazinyl]butyl]-1,2-benzothiazol-3-one
Type: chemical
Organism: Homo sapiens
Identifier: CHEBI:93578

Targets:
1. 1,1-dioxo-2-[4-[4-(2-pyrimidinyl)-1-piperazinyl]butyl]-1,2-benzothiazol-3-one (chemical) up-regulates the activity of HTR1A by chemical activation. PMID 9550290, PMID 9760039